IL13RA1 (interleukin 13 receptor, alpha 1)
Signalling relations curated in SPIKE. Organism: Homo sapiens.

- Member of: Cytokine receptors (family)
- Interacts with: TYK2 (IP) [PMID 16189514]